Insm1 (MGI:MGI:1859980)
Organism: Mus musculus
Type: Gene Ontology causal activity model

Annotated activities:
- Insm1 acts causally upstream of or within positive regulation of cell population proliferation [PMID 25053427]
- Insm1 acts causally upstream of or within cell differentiation (occurs in pancreas; results in acquisition of features of type B pancreatic cell) [PMID 16511571]
- Insm1 acts causally upstream of or within cell differentiation (occurs in pancreas; results in acquisition of features of pancreatic A cell) [PMID 16511571]
- Insm1 acts causally upstream of or within endocrine pancreas development (results in development of pancreas) [PMID 16511571]
- Insm1 acts causally upstream of or within positive regulation of cell migration [PMID 25053427]
- Insm1 acts causally upstream of or within endocrine system development [PMID 16951258]
- Insm1 acts causally upstream of or within type B pancreatic cell development [PMID 16951258]
Other statements:
- Insm1 (located in nucleus) [PMID 12079283]